multiple organisms: enzymatic reactions outside pathways, EC 1.11

Source: MetaCyc

Reactions:
- a fatty acid + hydrogen peroxide => a 3- or 2-hydroxy fatty acid + H2O (EC 1.11.2.4; RXN-11820)
   enzyme: fatty-acid peroxygenase [Bacillus subtilis], encoded by cypC (BSU02100); cofactors: heme b
- 2 phenolic donor + hydrogen peroxide => 2 phenoxyl radical of a phenolic donor + 2 H2O (EC 1.11.1.7; PEROXID-RXN)
   enzyme: alkaline peroxidase, gene not recorded (protein purple acid phosphatase)
   enzyme: alkaline peroxidase [Solanum lycopersicum], encoded by SAP1 (P83380), P83379
   enzyme: peroxidase [Arabidopsis thaliana], encoded by PAP26; located in extracellular space, vacuole
- an organic molecule + hydrogen bromide + hydrogen peroxide => an organobromine compound + 2 H2O (EC 1.11.1.18; RXN-11329)
   enzyme: bromide peroxidase [Laminaria digitata], encoded by VBPO1 (Q7X9V1); cofactors: vanadate
- hydrogen peroxide + 2 reduced c-type cytochrome + 2 H+ => 2 H2O + 2 oxidized c-type cytochrome (EC 1.11.1.5; CYTOCHROME-C-PEROXIDASE-RXN)
   enzyme: cytochrome c peroxidase [Pseudomonas aeruginosa], encoded by ccpA (PA4587); cofactors: Ca2+; inhibited by cyanide
- 9(S)-HPOTE + linoleate => 9(S)-hydroxy-(10E,12Z,15Z)-octadeca-10,12,15-trienoate + 9,10-epoxy-12-cis-octadecenoate (EC 1.11.2.3; RXN-12659)
   enzyme: linoleate 9,10-epoxidase, gene not recorded (protein oat seed peroxygenase)
   enzyme: plant seed peroxygenase [Avena sativa], encoded by PXG1
- 2 2,2'-azino-bis-(3-ethylbenzothiazoline-6-sulfonate) + hydrogen peroxide + 2 H+ => 2 2,2'-azino-bis-(3-ethylbenzothiazoline-6-sulfonate) radical cation + 2 H2O (EC 1.11.1.-; RXN-12364)
   enzyme: laccase [Arabidopsis thaliana], encoded by LAC17 (At5g60020), LAC4 (At2g38080)
- indole + hydrogen peroxide => indolin-2-one + H2O (EC 1.11.2.M1; RXN-16823)
   enzyme: indole peroxygenase (indolin-2-one-forming) [Homo sapiens], encoded by IDO1 (P14902)
- a reduced thioredoxin + hydrogen peroxide => an oxidized thioredoxin + 2 H2O (EC 1.11.1.24; RXN0-267)
   enzyme: thioredoxin peroxidase [Escherichia coli], encoded by btuE (b1710); located in periplasm (sensu Gram-negative Bacteria)
   enzyme: peroxiredoxin- [Homo sapiens], encoded by PRDX1 (Q06830)
- a reduced thioredoxin + an organic hydroperoxide => an oxidized thioredoxin + H2O + an alcohol (EC 1.11.1.24; 1.11.1.15-RXN)
   enzyme: lipid hydroperoxide peroxidase [Escherichia coli], encoded by tpx (b1324)
   enzyme: Peroxiredoxin-1 [Homo sapiens], encoded by PRDX1 (Q06830)
   enzyme: peroxiredoxin [Escherichia coli], encoded by osmC (b1482)
   enzyme: thiol peroxidase [Escherichia coli], encoded by bcp (b2480)
   enzyme: peroxiredoxin [Homo sapiens], encoded by PRDX5 (SBBI10)
- 2 glutathione + an organic hydroperoxide => glutathione disulfide + H2O + an alcohol (EC 1.11.1.27; RXN-20693)
   enzyme: peroxiredoxin [Homo sapiens], encoded by PRDX6 (P30041); inhibited by 2-mercaptosuccinate (noncompetitive); located in cytoplasm, cytosol, lysosome, nucleus
- 4 Mn2+ + 2 hydrogen peroxide + oxygen + 2 H2O => 4 MnIVO2 + 8 H+ (EC 1.11.1.M1; RXN-18155)
   enzyme: manganese peroxidase [Phanerochaete chrysosporium], encoded by MNP1 (Q02567); cofactors: Ca2+; located in extracellular space
   enzyme: manganese peroxidase [Pseudomonas putida], encoded by mopA (B0KJL7); located in extracellular space
   enzyme: manganese-oxidizing peroxidase [Erythrobacter sp. SD-21], encoded by mopA (A5PCK8); activated by pyrroloquinoline quinone, Ca2+
   enzyme: manganese-oxidizing peroxidase [Aurantimonas manganoxydans], encoded by mopA (Q1YMS2); activated by NAD+, Ca2+, pyrroloquinoline quinone
- 6-decylubiquinol + hydrogen peroxide <=> 6-decylubiquinone + 2 H2O (EC 1.11.1.-; RXN-19777)
   enzyme: quinol:hydrogen peroxide oxidoreductase [Escherichia coli], encoded by cydA (b0733) + cydB (b0734) + cydX (b4515); inhibited by nitric oxide, 2-n-heptyl-4-hydroxyquinoline-N-oxide; located in inner membrane (sensu Gram-negative Bacteria)
   enzyme: Uncharacterized protein YnhF [Escherichia coli], encoded by cydH (b4602); located in inner membrane (sensu Gram-negative Bacteria)
- an organic hydroperoxide + NADH + H+ => an alcohol + H2O + NAD+ (EC 1.11.1.26; R4-RXN)
   enzyme: alkyl hydroperoxide reductase [Escherichia coli], encoded by ahpC (b0605) + ahpF (b0606); cofactors: FAD; activated by ammonium sulfate; located in cytosol
- an ubiquinol + hydrogen peroxide [out] => a ubiquinone + 2 H2O [out] (EC 1.11.1.-; RXN-19778)
   enzyme: ubiquinol:hydrogen peroxide oxidoreductase [Escherichia coli], encoded by cydA (b0733) + cydB (b0734) + cydX (b4515); located in inner membrane (sensu Gram-negative Bacteria)
- a reduced glutaredoxin + an organic hydroperoxide => an oxidized glutaredoxin + H2O + an alcohol (EC 1.11.1.25; RXN-20687)
   enzyme: glutaredoxin-dependent peroxiredoxin [Arabidopsis thaliana], encoded by PRXIIB (At1g65980)
- chloride + hydrogen peroxide + H+ => hypochlorous acid + H2O (EC 1.11.2.2; RXN-11818)
   enzyme: myeloperoxidase, gene not recorded (protein myeloperoxidase heavy chain + myeloperoxidase light chain); cofactors: heme b, Ca2+
   enzyme: chloride peroxygenase [Homo sapiens], encoded by MPO
- Reactive Blue 5 + 2 hydrogen peroxide => phthalate + 2,2'-disulfonyl azobenzene + 3-[(4-amino-6-chloro-1,3,5-triazin-2-yl)amino]benzenesulfonate + 2 H2O + 2 H+ (EC 1.11.1.19; RXN-11813)
   enzyme: dye-decolorizing peroxidase [Thermobifida fusca], encoded by DyP (Tfu_3078); cofactors: heme b
   enzyme: dye-decolorizing peroxidase [Escherichia coli], encoded by yfeX (b2431); cofactors: a heme; located in cytosol
- 1-(4-hydroxy-3-methoxyphenyl)-2-(2-methoxyphenoxy)propane-1,3-diol + hydrogen peroxide => vanillin + guaiacol + H2O + glycolaldehyde (EC 1.11.1.16; RXN-17139)
   enzyme: phenolic lignin dimer peroxidase [Pleurotus eryngii], encoded by vpl1 (Q9UR19), vpl2 (O94753)
- a hydroperoxy fatty acid + NADPH + H+ => a hydroxylated fatty acid + H2O + NADP+ (EC 1.11.1.22; RXN-13944)
   enzyme: hydroperoxy fatty acid reductase [Synechocystis sp. PCC 6803], encoded by gpx-2 (slr1992), gpx-1 (slr1171)
- indole + hydrogen peroxide => indolin-3-one + H2O (EC 1.11.2.M1; RXN-16824)
   enzyme: indole peroxygenase (indolin-3-one-forming) [Homo sapiens], encoded by IDO1 (P14902)
- 2 veratryl alcohol + hydrogen peroxide => 2 veratryl alcohol radical + 2 H2O (EC 1.11.1.14; RXN-17136)
   enzyme: lignin peroxidase, gene not recorded (protein lignin peroxidase G); cofactors: heme b, Ca2+
   enzyme: lignin peroxidase [Phanerochaete chrysosporium], encoded by lipA (P06181), lipF (P50622), lipB (P31837), lipH (Q01775), lipD (P11542), lipC (P11543); cofactors: heme b, Ca2+; located in extracellular space
   enzyme: lignin peroxidase [Phanerochaete chrysosporium], encoded by lipE (Q06326), lipJ, lipI, lipG; located in extracellular space
- hydroquinone + hydrogen peroxide <=> 1,4-benzoquinone + 2 H2O (EC 1.11.1.-; RXN-19775)
   enzyme: hydroquinone:hydrogen peroxide oxidoreductase [Escherichia coli], encoded by ccp (b3518); located in inner membrane (sensu Gram-negative Bacteria), periplasm (sensu Gram-negative Bacteria)
- a reduced unknown electron carrier + hydrogen peroxide => an oxidized unknown electron carrier + 2 H2O (EC 1.11.1.21; RXN-8667)
   enzyme: hydroperoxidase [Escherichia coli], encoded by katG (b3942); cofactors: protoheme; located in cytosol
   enzyme: catalase-peroxidase [Mycobacterium tuberculosis], encoded by katG (Rv1908c); cofactors: heme b; located in inner membrane (sensu Actinobacteria), cytosol, cell wall (sensu Actinobacteria), extracellular space
- an organic molecule + an organic hydroperoxide => 2 alcohol (EC 1.11.2.3; RXN-11819)
   enzyme: peroxidase, gene not recorded (protein fatty acid peroxygenase (fatty acid hydroperoxide-dependent))
   enzyme: peroxygenase [Arabidopsis thaliana], encoded by CLO1 (At4g26740); cofactors: heme b, Ca2+; inhibited by terbufos, 2-mercaptoethanol (competitive)
- an organic molecule + iodide + hydrogen peroxide + H+ => an iodo organic compound + 2 H2O (EC 1.11.1.-; RXN-11337)
   enzyme: iodide peroxidase [Laminaria digitata], encoded by VBPO1 (Q7X9V1); cofactors: vanadate
- an organic molecule + hydrogen peroxide => an alcohol + H2O (EC 1.11.2.1; RXN-11814)
   enzyme: unspecific peroxygenase [Agrocybe aegerita], encoded by APO1 (B9W4V6)
- an organic molecule + chloride + hydrogen peroxide + H+ => an organochlorine compound + 2 H2O (EC 1.11.1.10; CHLORIDE-PEROXIDASE-RXN)
   enzyme: chloride peroxygenase [Curvularia inaequalis], encoded by CPO (P49053); cofactors: vanadate
- 13(S)-HPOTE + NADPH + H+ => 13(S)-HOT + H2O + NADP+ (EC 1.11.1.-; RXN-13945)
   enzyme: hydroperoxylinolenate reductase [Synechocystis sp. PCC 6803], encoded by gpx-2 (slr1992), gpx-1 (slr1171)
- menadiol + hydrogen peroxide <=> menadione + 2 H2O (EC 1.11.1.-; RXN-19776)
   enzyme: menadiol:hydrogen peroxide oxidoreductase [Escherichia coli], encoded by ccp (b3518); located in inner membrane (sensu Gram-negative Bacteria), periplasm (sensu Gram-negative Bacteria)
